Organism: Mus musculus

Receptors in cell-cell communication lists:
Itgav (Integrin alpha-V): listed by Cain 2020, CellTalkDB, ConnectomeDB2025, OmniPath ligrecextra, Skelly 2018; inferred from the human pair; PMID 10094812, 12364323, 11287419, 9446626, 10821835
Itgam (Integrin alpha-M): listed by Cain 2020, CellTalkDB, ConnectomeDB2025, Skelly 2018; inferred from the human pair; PMID 27098435, 12036876, 12736251
Itgb2 (Integrin beta-2): listed by Cain 2020, CellTalkDB, ConnectomeDB2025, Skelly 2018; inferred from the human pair; PMID 24280864, 12036876, 12736251
Itgb3 (Integrin beta-3): listed by Cain 2020, ConnectomeDB2025, OmniPath ligrecextra, Skelly 2018; inferred from the human pair; stimulation; PMID 11287419, 9446626
Cav1 (Caveolin-1): listed by Cain 2020, OmniPath ligrecextra, Skelly 2018; PMID 32196115
Itga5 (Integrin alpha-5): listed by Cain 2020, OmniPath ligrecextra, Skelly 2018; stimulation; PMID 9446626
Itgb5 (Integrin beta-5): listed by Cain 2020, ConnectomeDB2025, Skelly 2018; inferred from the human pair; PMID 11287419
Tlr2 (Toll-like receptor 2): listed by CellTalkDB, ConnectomeDB2025; inferred from the human pair; PMID 32144270
A0A338P795: listed by OmniPath ligrecextra; PMID 11287419, 16189514
D3YYP8: listed by OmniPath ligrecextra; stimulation; PMID 12036876
E9Q604: listed by OmniPath ligrecextra; stimulation; PMID 12036876
Lrp1 (Prolow-density lipoprotein receptor-related protein 1): listed by ConnectomeDB2025; inferred from the human pair; PMID 22363611
Q3U1U4: listed by OmniPath ligrecextra; stimulation; PMID 12036876
Sdc4 (Syndecan-4): listed by ConnectomeDB2025; inferred from the human pair; PMID 16275757
Tlr4 (Toll-like receptor 4): listed by ConnectomeDB2025; inferred from the human pair; PMID 32144270

Ligand: Ccn1
Protein name: CCN family member 1